alpha-Neu5Ac-(2->6)-beta-D-Gal-(1->6)-beta-D-Glcl-(1->3)-beta-D-Gal-(1->3)-alpha-D-GalNAc-PP-Und (cpd47323) in ModelSEED biochemistry

formula C92H149N2O35P2, charge -3, mass 1905.129; SMILES CC(=O)N[C@H]1[C@@H](OP(=O)([O-])OP(=O)([O-])OC/C=C(/C)CC/C=C(/C)CC/C=C(/C)CC/C=C(/C)CC/C=C(/C)CC/C=C(/C)CC/C=C(/C)CC/C=C(/C)CC/C=C(\C)CC/C=C(\C)CCC=C(C)C)O[C@H](CO)[C@H](O)[C@@H]1O[C@@H]1O[C@H](CO)[C@H](O)[C@H](O[C@@H]2O[C@H](CO[C@@H]3O[C@H](CO[C@]4(C(=O)[O-])C[C@H](O)[C@@H](NC(C)=O)[C@H]([C@H](O)[C@H](O)CO)O4)[C@H](O)[C@H](O)[C@H]3O)[C@@H](O)[C@H](O)[C@H]2O)[C@H]1O; InChIKey AHFHHPRROMABJU-FLDUOTLOSA-K

Synonyms: N-acetyl-alpha-neuraminyl-(2->6)-beta-D-galactosyl-(1->6)-beta-D-glucopyranosyl-(1->3)-beta-D-galactosyl-(1->3)-N-acetyl-alpha-D-galactosaminyl-diphospho-ditrans,octacis-undecaprenol

MetaCyc CPD-24059

Formed in:
- CMP-N-acetylneuraminate + beta-D-Gal-(1->6)-beta-D-Glcl-(1->3)-beta-D-Gal-(1->3)-alpha-D-GalNAc-PP-Und <=> CMP + H+ + alpha-Neu5Ac-(2->6)-beta-D-Gal-(1->6)-beta-D-Glcl-(1->3)-beta-D-Gal-(1->3)-alpha-D-GalNAc-PP-Und (rxn60177)
Consumed in:
- 2 Acetyl-CoA + alpha-Neu5Ac-(2->6)-beta-D-Gal-(1->6)-beta-D-Glcl-(1->3)-beta-D-Gal-(1->3)-alpha-D-GalNAc-PP-Und <=> 2 CoA + alpha-Neu5,7,9Ac3-(2->6)-beta-D-Gal-(1->6)-beta-D-Glcl-(1->3)-beta-D-Gal-(1->3)-alpha-D-GalNAc-PP-Und (rxn57228)